D-glycero-D-manno-heptose 7-phosphate biosynthesis in Psychromonas ingrahamii (strain DSM 17664 / CCUG 51855 / 37)

Class: Carbohydrate biosynthesis

Sub-pathway: D-glycero-alpha-D-manno-heptose 7-phosphate and D-glycero-beta-D-manno-heptose 7-phosphate from sedoheptulose 7-phosphate
Step 1 of 1: Phosphoheptose isomerase, gene gmhA (Ping_1335), UniProt A1SUJ5, EC 5.3.1.28
  2 D-sedoheptulose 7-phosphate = D-glycero-alpha-D-manno-heptose 7-phosphate + D-glycero-beta-D-manno-heptose 7-phosphate [RHEA:27489]
  Cofactors: Zn(2+)
  Location: Cytoplasm
  Evidence for the pathway: by sequence model
